A glycan

Properties:
* Mass: 2548.3
* Composition: (Gal)1 (Glc)8 (LAraf)1 (LFuc)1 (Xyl)6

This glycan is XXFGAXXGol.
KEGG glycan G03759
Also called: (Gal)1 (Glc)8 (LAraf)1 (LFuc)1 (Xyl)6
